TPC1 (SGD:S000003328)
Organism: Saccharomyces cerevisiae S288C
Type: Gene Ontology causal activity model

Annotated activities:
- TPC1 acts in mitochondrial thiamine pyrophosphate transmembrane transport [direct assay: PMID 12411483]
- TPC1 has thiamine pyrophosphate transmembrane transporter activity [direct assay: PMID 12411483]
Other statements:
- TPC1 (located in mitochondrial inner membrane) [direct assay: PMID 12411483]